Pathway figure: Biosynthesis and regulation of terpenoids from basidiomycetes: exploration of new research
Paper: Biosynthesis and regulation of terpenoids from basidiomycetes: exploration of new research. Qi Wang, et al. AMB Express. 2021;11:150. PMC8594250, F1

Caption: Biosynthetic pathway of terpenoids in basidiomycetes
